HSPB2 (heat shock 27kDa protein 2)
Signalling relations curated in SPIKE. Organism: Homo sapiens.

- Upstream: MAPKAPK3 activates (+) HSPB2 by phosphorylation [Lanneau 2008, PMID 18266962]
- Upstream: MAPKAPK2 activates (+) HSPB2 by phosphorylation [Lanneau 2008, PMID 18266962]
- Downstream: HSPB2 inhibits (-) CASP3 by physical interaction [Lanneau 2008, PMID 18266962]
- Downstream: HSPB2 activates (+) AKT1 by physical interaction [Lanneau 2008, PMID 18266962]
- Downstream: HSPB2 activates (+) Akt by physical interaction, acting on AKT3 [Lanneau 2008, PMID 18266962]
- Interacts with: DMPK (IP) [PMID 16713569]; DAXX (IP) [PMID 11003656]; MAGEA6 (IP) [PMID 17353931]; MAGED1 (IP) [PMID 17353931]; SAP18 (IP) [PMID 17353931]; HSPB2 [PMID 11003656]; HSPB2 [PMID 11003656]; PPA1 (Y2H) [PMID 16169070]; CIAO1 (IP) [PMID 17353931]; MED31 (Y2H) [PMID 16169070]; HSPB8 (Y2H) [PMID 14594798, 17145710]; PSMD6 (IP) [PMID 17353931]; TSC22D1 (IP) [PMID 17353931]; BRF2 (IP) [PMID 17353931]